# GTF2A1+GTF2A2
Organism: Homo sapiens
Identifier: complex of P52655_P52657

Regulation collected from pathway and interaction resources:
TAF1+TAF10+TAF11+TAF12+TAF13+TAF2+TAF3+TAF4+TAF5+TAF6+TAF7+TAF8+TAF9+TBP complex activates GTF2A1+GTF2A2 [SIGNOR; PMID 8990153]

Intercellular roles and location: intracellular